A drug group

Class
- Cardiovascular agent
- DG01507  Phosphodiesterase III inhibitor
- Metabolizing enzyme substrate
- DG01891  CYP1A1 substrate
- DG01892  CYP1A2 substrate

Name of this drug group: Anagrelide
KEGG drug group DG00727

Members
- D07455  Anagrelide (INN/BAN)
- D02933  Anagrelide hydrochloride (USP)
- D10255  Anagrelide hydrochloride hydrate (JAN)  <JP/US>

Comment
- ATC code: L01XX35
